Pathway figure: Mechanotransduction Signaling Pathways in the Regulation of Osteogenesis
Paper: The Mechanotransduction Signaling Pathways in the Regulation of Osteogenesis. Zhaoshuo Liu, et al. Int J Mol Sci. 2023 Sep;24(18):14326. PMC10532275, F4

Caption: The activated integrin recruits signal proteins and structural proteins to form FA to respond to mechanical stimuli. (A) Without mechanical stimuli, RhoA is inactive as RhoA-GDP. (B) Mechanical stimuli activate integrins to initiate FA formation. Through FAK-Src complex, RhoA pathway is activated by integrin-mediated mechanical stimuli. mDia activated by RhoA promotes the polymerization of G-actin. ROCK activated by RhoA promotes the dephosphorylation of MLC and cofilin to stabilize the cytoskeleton. Integrin-FA complex reorganizes the actin cytoskeleton and transmits the extracellular mechanical signals into cells.
